Replication Stress Response on a Narrow Path Between Genomic Instability and Inflammation
The Replication Stress Response on a Narrow Path Between Genomic Instability and Inflammation. Hervé Técher, et al. Front Cell Dev Biol. 2021;9:702584. PMC8270677, F1

Control of DNA replication origin firing. (A) Origins of replication are licensed during the G1 phase of the cell cycle through the sequential loading of the ORC and MCM complexes to form the pre-replication (pre-RC) complex. At the S-phase onset, S-CDK and DDK activate the replicative helicase by recruiting CDC45 and the GINS complex, enabling DNA unwinding and the formation of active replisomes. dNTPs are the essential building blocks used by the replicative DNA polymerases to elongate nascent DNA. (B) In normal growth conditions, firing is limited to a few licensed origins. Forks travel at full speed, inactivating neighboring unfired origins. Under conditions of low to mild RS, cells compensate for slow elongation by activating backup origins known as dormant origins. Under acute RS conditions, the ATR-FANCI pathway restrains the activation of new origins. See the text for further details. This figure has been created with BioRender.com.
